A biosynthetic gene cluster
Organism: Streptomyces sp. NRRL 30471 (NCBI taxon 996287)
Biosynthetic class: NRPS, Type I; PKS
Locus: HQ257512.1
Annotation: completeness unknown, quality questionable.

Genes, in cluster order
ADZ45313.1 (183 aa, + strand): hypothetical protein
mur1 (ADZ45314.1; 754 aa, + strand): lantibiotic dehydratase domain-containing protein. predicted role: biosynthetic; domains Lant_dehydr_N
mur2 (ADZ45315.1; 315 aa, + strand): dehydratase. predicted role: biosynthetic; domains Lant_dehydr_C
mur3 (ADZ45316.1; 371 aa, + strand): dehydratase. predicted role: biosynthetic; domains Lant_dehydr_C
mur4 (ADZ45317.1; 461 aa, + strand): dehydrogenase. predicted role: biosynthetic; domains PF00881
mur5 (ADZ45318.1; 631 aa, + strand): putative peptidase containing docking domain protein. predicted role: biosynthetic, additional; domains Thiopeptide_F_RRE, Heterocycloanthracin_C_RRE
mur6 (ADZ45319.1; 650 aa, + strand): cyclodehydratase. predicted role: biosynthetic; domains TIGR03604, YcaO
mur7 (ADZ45320.1; 404 aa, + strand): cytochrome P450. predicted role: biosynthetic, additional; domains p450
mur8 (ADZ45321.1; 1062 aa, - strand): amino acid adenylation and condensation domain-containing protein. predicted role: biosynthetic; domain order AMP-binding - PCP - Condensation_LCL
mur10 (ADZ45322.1; 240 aa, - strand): ABC transporter-like protein. predicted role: transport
mur11 (ADZ45323.1; 244 aa, - strand): methyltransferase type 12. predicted role: biosynthetic, additional
mur12 (ADZ45324.1; 1004 aa, + strand): non-ribosomal peptide synthetase. predicted role: biosynthetic; domain order Condensation_DCL - AMP-binding - PCP
mur13 (ADZ45325.1; 448 aa, + strand): amino acid adenylation domain protein. predicted role: biosynthetic, additional; domain order Condensation_LCL
mur14 (ADZ45326.1; 111 aa, + strand): non-ribosomal peptide synthetase. predicted role: biosynthetic, additional; domain order PCP
mur15 (ADZ45327.1; 316 aa, + strand): cupin 4
mur16 (ADZ45328.1; 269 aa, + strand): putative dioxygenase. predicted role: biosynthetic, additional; domain order TauD
mur17 (ADZ45329.1; 434 aa, + strand): putative serine hydroxymethyltransferase
mur18 (ADZ45330.1; 236 aa, + strand): putative nucleotidyltransferase. predicted role: biosynthetic; domains LipM
mur19 (ADZ45331.1; 382 aa, + strand): putative glycosyltransferase
mur20 (ADZ45332.1; 438 aa, + strand): aminotransferase. predicted role: biosynthetic, additional; domain order Aminotran_3
mur21 (ADZ45333.1; 579 aa, + strand): NRPS/PKS hybrid. predicted role: biosynthetic; domain order AMP-binding - PCP
mur22 (ADZ45334.1; 392 aa, + strand): acyl-CoA dehydrogenase. predicted role: biosynthetic, additional; domains Acyl-CoA_dh_N, Acyl-CoA_dh_M, Acyl-CoA_dh_1
mur23 (ADZ45335.1; 388 aa, + strand): pyridoxal-dependent decarboxylase. predicted role: biosynthetic, additional; domains Orn_Arg_deC_N, Orn_DAP_Arg_deC
mur24 (ADZ45336.1; 433 aa, + strand): aminotransferase
mur25 (ADZ45337.1; 430 aa, + strand): amino acid adenylation domain-containing protein. predicted role: biosynthetic, additional; domain order Condensation_LCL
mur26 (ADZ45338.1; 456 aa, + strand): pyrimidine-nucleoside phosphorylase
mur27 (ADZ45339.1; 540 aa, + strand): non-ribosomal peptide synthetase. predicted role: biosynthetic, additional; domain order AMP-binding
mur28 (ADZ45340.1; 184 aa, + strand): kinase
mur29 (ADZ45341.1; 277 aa, + strand): nucleotidyltransferase domain protein
mur30 (ADZ45342.1; 466 aa, + strand): beta-lactamase. predicted role: biosynthetic, additional
mur31 (ADZ45343.1; 438 aa, + strand): major facilitator superfamily permease. predicted role: transport
mur32 (ADZ45344.1; 546 aa, - strand): alkaline phosphatase
mur33 (ADZ45345.1; 308 aa, - strand): hypothetical protein
mur34 (ADZ45346.1; 159 aa, - strand): putative regulator component
mur35 (ADZ45347.1; 394 aa, - strand): putative regulator component
mur36 (ADZ45348.1; 121 aa, - strand): putative regulator component
ADZ45349.1 (118 aa, + strand): hypothetical protein
ADZ45350.1 (117 aa, + strand): hypothetical protein

References: PMID 21180767

This cluster makes muraymycin C1 (MIBiG BGC0001020).

Compounds
muraymycin C1: C38H63N11O17, 945.4403 Da; SMILES CO[C@@H]1[C@H](O)[C@@H](CN)O[C@H]1O[C@@H]([C@H](NCCCNC(=O)[C@@H](NC(=O)[C@@H](NC(=O)N[C@@H](C(C)C)C(O)=O)[C@@H]1CCNC(=N)N1)[C@@H](O)C(C)C)C(O)=O)[C@H]1O[C@H]([C@H](O)[C@@H]1O)N1C=CC(=O)NC1=O; bioactivity: antibacterial; database ids npatlas:NPA06302